RAD51
Organism: Homo sapiens
Identifier: Q06609
Protein name: DNA repair protein RAD51 homolog 1

Regulation collected from pathway and interaction resources:
BRCA2 (Breast cancer type 2 susceptibility protein) activates (majority of sources) or inhibits RAD51 [BioGRID, Cui2007, DIP, DOMINO, HINT, HPRD, IntAct, KEGG, Lit-BM-17, MPPI, SIGNOR, SPIKE, Wang; PMID 12606939, 15671039, 15937124, 16513631, 16914443, 17515903, 17515904, 19303847, 19875419, 20729859, 21076401, 21670257, 21789034, 23935068, 33476590, 18264088, 19628690, 20729832, 25282148, 9811893, 17541404, 10373512, 10551859, 11477095, 12442171, 12619154, 12941707, 15065660, 15800615, 15800651, 18429819, 21399666, 21601571, 22116401, 22293751, 24835992, 26387543, 26833090, 37919288, 9126738, 9405383, 9523196, 9560268, 11313963, 12815053, 14580352, 14636569, 16793542, 25585578, 26145171, 15703751, 17145710]
CHEK1 (Serine/threonine-protein kinase Chk1) activates RAD51 [BioGRID, HPRD, HPRD-phos, NCI-PID, PhosphoPoint, PhosphoSite, REACH, RLIMS-P, Reactome, SIGNOR, SPIKE, Sparser, Wang, dbPTM, iPTMnet, phosphoELM; PMID 22665067, 15665856, 18317453, 19473886, 22705496, 22730303, 24204313, 24238855, 24847116, 25852742, 25909291, 26610585, 27685627, 28571978, 29977027, 30554948, 30909596, 33498235, 34197606, 18285803]
ABL1 (Tyrosine-protein kinase ABL1) activates (majority of sources) or inhibits RAD51 [BEL-Large-Corpus, BioGRID, Cui2007, DOMINO, HINT, HPRD, HPRD-phos, LMPID, PhosphoPoint, PhosphoSite, REACH, RLIMS-P, SIGNOR, SPIKE, SignaLink3, Sparser, Wang, dbPTM, iPTMnet, phosphoELM; PMID 19427856, 10212258, 21653319, 9461559, 11684015, 15330855, 11376695, 12052432, 12359302, 15033353, 15212693, 15279774, 19285032, 22743550, 23675572, 26546517, 28571978, 20841568, 23331499]
RAD52 (DNA repair protein RAD52 homolog) activates RAD51 [BioGRID, DIP, HINT, HPRD, IntAct, Lit-BM-17, MPPI, SPIKE, Wang; PMID 10448035, 15766559, 20190268, 9837724, 9826763, 10666456, 12750383, 17118963, 19338310, 28551686, 8550550, 10212258, 17145710]
PLK1 (Serine/threonine-protein kinase PLK1) activates RAD51 [BioGRID, PhosphoSite, REACH, RLIMS-P, SIGNOR, Sparser, iPTMnet; PMID 22325354, 26059434, 22325348, 23675572, 24835992, 25852742, 26745677, 26811421, 28415805, 29216366, 33433732, 34197606]
RAD51AP1 (RAD51-associated protein 1) activates RAD51 [BioGRID, DIP, HINT, HPRD, IntAct, Lit-BM-17, SIGNOR, SPIKE; PMID 16920159, 17996711, 20871616, 21307306, 16990250, 23754376, 27239033, 9396801, 21903585, 17145710]
TP53 (Cellular tumor antigen p53) inhibits (majority of sources) or activates RAD51 [BioGRID, HINT, HPRD, SPIKE, Wang; PMID 11002423, 16983346, 9380510, 11948396, 12750285, 16600179, 26140185, 8617246, 16322760, 16713569]
BRCA1 (Breast cancer type 1 susceptibility protein) activates RAD51 [HINT, HPRD, SPIKE, Wang; PMID 11498787, 17302439, 19369211, 22193777, 28976962, 9008167, 9774970, 16713569]
PALB2 (Partner and localizer of BRCA2) activates RAD51 [BioGRID, DIP, HINT, IntAct, SIGNOR; PMID 20871616, 20871615, 22193777, 24141787, 26833090, 28319063, 33961781, 19423707]
XRCC3 (DNA repair protein XRCC3) activates RAD51 [HINT, IntAct, SIGNOR; PMID 11842113, 17302439, 28864920, 9660962, 23438602]
CASP3 (Caspase-3) inhibits (majority of sources) or activates RAD51 [HPRD, HPRD-phos, SIGNOR, Wang; PMID 10082566, 10998058, 11684015]
E2F1 (Transcription factor E2F1) activates RAD51 [ACSN, SPIKE; PMID 15766563, 17218262, 22699938]
FBH1 (F-box DNA helicase 1) activates RAD51 [BioGRID, HINT, SIGNOR; PMID 23393192, 24108124, 25585578]
RECQL5 (ATP-dependent DNA helicase Q5) inhibits RAD51 [BioGRID, HINT, SPIKE; PMID 20348101, 22645136, 18562274]
ATM (Serine-protein kinase ATM) acts on RAD51 [HPRD, PhosphoPoint, REACH; PMID 10212258, 15279774]
UCHL3 (Ubiquitin carboxyl-terminal hydrolase isozyme L3) activates RAD51 [HINT, SIGNOR; PMID 27941124, 31113933]
BRCA2+FANCD2+FANCG+XRCC3 complex activates RAD51 [SIGNOR; PMID 23438602]
CASP3 complex inhibits RAD51 [SIGNOR; PMID 11684015]
CSNK2A1 (Casein kinase II subunit alpha) acts on RAD51 [PhosphoSite, iPTMnet; PMID 22325354]
CUL1+RBX1+SKP1 complex activates RAD51 [SIGNOR; PMID 25585578]
HDLBP (Vigilin) activates RAD51 [SIGNOR; PMID 33941620]
RFWD3 (E3 ubiquitin-protein ligase RFWD3) activates (majority of sources) or inhibits RAD51 [KEGG-MEDICUS, SIGNOR; PMID 33842359]
Signalling regulators without a cited paper, each acts on RAD51: A0A173G4P4 [iPTMnet]; BCR/ABL fusion [PhosphoSite, iPTMnet]
Signalling regulators without a cited paper, each activates RAD51: BTK, PRKAA1 [PhosphoNetworks, Wang]; CDK5, CDKL5, MAPK1, STK4, TP73 [Wang]
Signalling regulators without a cited paper, each inhibits RAD51: FEN1 [Wang]
E2F4 (Transcription factor E2F4) represses transcription of RAD51 [DoRothEA-A, ENCODE-proximal, ExTRI, HTRI, HTRIdb, NTNU.Curated, PAZAR, ReMap, RegNetwork, TRED, TRRUST, DoRothEA confidence A; PMID 11799066, 17001309, 17531812, 20133863, 21701264]
TP53 (Cellular tumor antigen p53) induces transcription of RAD51 [ARACNe-GTEx, ExTRI, RegNetwork, TFactS, TRED, DoRothEA confidence A; PMID 16322760, 16398215, 17513613, 18769160, 20802511]
BRCA2 (Breast cancer type 2 susceptibility protein) regulates transcription of RAD51 [TRRUST; PMID 12967658, 17515904, 19628690, 20729859]
E2F1 (Transcription factor E2F1) induces transcription of RAD51 [ARACNe-GTEx, DoRothEA-A, ExTRI, HTRI, HTRIdb, IntAct, NTNU.Curated, RegNetwork, TFactS, TRED, TRRUST, DoRothEA confidence A; PMID 12629508, 16398215, 17218262, 23285190]
STAT5A (Signal transducer and activator of transcription 5A) induces transcription of RAD51 [ExTRI, GEREDB, SIGNOR, TFactS, DoRothEA confidence D; PMID 12024032, 15626738, 16398215]
MYC (Myc proto-oncogene protein) induces transcription of RAD51 [DoRothEA-A, ExTRI, GEREDB, HTRI, HTRIdb, Pavlidis2021, RegNetwork, TRED, DoRothEA confidence A; PMID 12747840, 20940401]
CREBBP (Histone lysine acetyltransferase CREBBP) induces transcription of RAD51 [TRRUST; PMID 23285190]
EP300 (Histone acetyltransferase p300) induces transcription of RAD51 [TRRUST; PMID 23285190]
ETS1 (Protein C-ets-1) induces transcription of RAD51 [ExTRI, NTNU.Curated, PAZAR, TFactS, DoRothEA confidence A; PMID 16398215]
ETV4 (ETS translocation variant 4) induces transcription of RAD51 [ExTRI, NTNU.Curated, TFactS, DoRothEA confidence D; PMID 16398215]
HSF4 (Heat shock factor protein 4) induces transcription of RAD51 [ExTRI, NTNU.Curated, TRRUST, DoRothEA confidence D; PMID 22587838]
MEN1 (Menin) regulates transcription of RAD51 [TRRUST; PMID 23648481]
RBL2 (Retinoblastoma-like protein 2) represses transcription of RAD51 [TRRUST; PMID 21701264]
hsa-miR-103a-3p targets the mRNA of RAD51 [miRTarBase; PMID 24088786]
hsa-miR-107 targets the mRNA of RAD51 [miRTarBase; PMID 24088786]
hsa-miR-155-5p targets the mRNA of RAD51 [miRTarBase; PMID 24616504]
hsa-miR-193b-3p targets the mRNA of RAD51 [miRTarBase; PMID 27225532]
hsa-miR-22-3p targets the mRNA of RAD51 [ncRDeathDB; PMID 23188185]
hsa-miR-22-5p targets the mRNA of RAD51 [ncRDeathDB; PMID 23188185]
hsa-miR-221 targets the mRNA of RAD51 [miRTarBase; PMID 24036252]
hsa-miR-451a targets the mRNA of RAD51 [ncRDeathDB; PMID 25026294]
hsa-miR-451b targets the mRNA of RAD51 [ncRDeathDB; PMID 25026294]
hsa-miR-4796-3p targets the mRNA of RAD51 [miRTarBase; PMID 37460775]
hsa-miR-96 targets the mRNA of RAD51 [miRTarBase; PMID 22761336]
Phosphorylation at Thr13 by CSNK2A1 [PhosphoSite]
Phosphorylation at Ser14 by PLK1 [PhosphoSite, REACH, RLIMS-P, SIGNOR, Sparser; PMID 22325348, 22325354, 23675572, 24835992, 25852742, 26059434, 26745677, 26811421, 28415805, 29216366, 33433732, 34197606]
Phosphorylation at Tyr54 by ABL1 [HPRD, KEA, PhosphoSite, REACH, RLIMS-P, SIGNOR, Sparser, dbPTM, phosphoELM; PMID 9461559, 11376695, 11684015, 12052432, 12359302, 19285032, 19427856, 22743550, 23675572, 28571978]
Deubiquitination at Lys57 by UCHL3 [SIGNOR; PMID 27941124]
Deubiquitination at Lys58 by UCHL3 [SIGNOR; PMID 27941124]
Ubiquitination at Lys58 by SKP1 [SIGNOR; PMID 25585578]; RBX1 [SIGNOR; PMID 25585578]; CUL1 [SIGNOR; PMID 25585578]
Deubiquitination at Lys64 by UCHL3 [SIGNOR; PMID 27941124]
Ubiquitination at Lys64 by SKP1 [SIGNOR; PMID 25585578]; RBX1 [SIGNOR; PMID 25585578]; CUL1 [SIGNOR; PMID 25585578]
Cleavage at Asp187 by CASP3 [HPRD; PMID 10082566, 10998058]
Cleavage at Asp188 by CASP3 [HPRD; PMID 10082566, 10998058]
Phosphorylation at Tyr218 by ABL1 [KEA; PMID 10212258, 11684015]
Cleavage at Asp274 by CASP3 [HPRD; PMID 10998058]
Cleavage at Asp275 by CASP3 [HPRD; PMID 10998058]
Phosphorylation at Thr309 by CHEK1 [HPRD, KEA, NCI-PID, PhosphoSite, REACH, RLIMS-P, Reactome, SIGNOR, Sparser, dbPTM; PMID 15665856, 18317453, 19473886, 22705496, 22730303, 24204313, 24238855, 24847116, 25852742, 25909291, 26610585, 27685627, 28571978, 29977027, 30554948, 30909596, 33498235, 34197606]
Phosphorylation at Thr310 by CHEK1 [HPRD, PhosphoSite, phosphoELM]
Phosphorylation at Tyr315 by ABL1 [BEL-Large-Corpus, HPRD, KEA, PhosphoSite, REACH, RLIMS-P, SIGNOR, Sparser, phosphoELM; PMID 10212258, 11684015, 15033353, 15212693, 15279774, 19285032, 19427856, 22743550, 23675572, 26546517, 28571978]
Phosphorylation at Tyr316 by ABL1 [HPRD, PhosphoSite, phosphoELM]
Binding partners, no direction known: ATRX [BioGRID, HINT, HPRD, Lit-BM-17; PMID 12205100, 15466868, 23801766, 10851248, 16990250, 19671661, 28976962, 32876692, 9321665]; BARD1 [HINT, InnateDB; PMID 28976962, 32347575, 14636569]; BCCIP [BioGRID, HPRD; PMID 27694622, 15713648]; BLM [BioGRID, DIP, HINT, HPRD, SPIKE; PMID 11309417, 18562274, 19956565, 11278509]; CHD3 [HPRD, SPIKE; PMID 16169070]; DMC1 [HINT, HPRD, Lit-BM-17; PMID 10562567, 15489243, 17541404, 33961781, 26186194]; DNAJA3 [HPRD, SPIKE; PMID 11005857, 16713569]; ERCC2 [HPRD, SPIKE; PMID 12359753]; EVL [BioGRID, DOMINO, HINT, SPIKE; PMID 19725871, 21398369]; FANCD2 [BioGRID, HPRD, KEGG; PMID 30818369, 12239151]; POLQ [DIP, IntAct; PMID 25642963]; RAD51 [BioGRID, DIP, HINT, HPRD, IntAct, Lit-BM-17; PMID 25470112, 17515903, 19622740, 19628690, 25282148, 10851248, 12442171, 12941707, 18429819, 21601571, 27596592, 27941862, 28864920, 29507080, 30836272, 33446654, 34871438, 35061896, 37216117, 37591853, 37919288, 38509361, 8550550, 8610150, 9192668, 9396801, 9469824, 9660962, 17515904, 14580352]; RAD51C [HINT, HPRD, IntAct, SPIKE; PMID 16395335, 24141787, 12427746, 15065660]; RAD54B [BioGRID, HINT, HPRD; PMID 16428451, 18718930, 10851248]; RPA1 [BioGRID, DIP, HINT, HPRD, Lit-BM-17; PMID 18515800, 9826763, 12077133, 19338310]; SFPQ [SPIKE; PMID 17478428]; SUMO1 [DIP, HINT, HPRD, Lit-BM-17, MPPI; PMID 19956565, 10666456, 24046452, 8812453, 9891849]; UBE2I [DIP, HINT, HPRD, Lit-BM-17, MPPI, SPIKE; PMID 8921390, 10666456, 35061896, 8610150, 16713569]; VIM [HPRD, SPIKE; PMID 16169070]; WRN [HINT, Lit-BM-17; PMID 17118963, 18562274]; XRCC2 [BioGRID, HINT; PMID 15123651, 19327148, 20189471]

Intercellular roles and location: intracellular
SIGNOR pathways: Acute Myeloid Leukemia; Cell cycle: G2/M phase transition
SignaLink pathways: Receptor tyrosine kinase